pyruvate fermentation to propanoate I in an organism that the file does not name
Subsystem of OptFlux repository model iMF721, a genome-scale metabolic model of an organism that the file does not name. It holds 1 reaction and 1 gene.
The model file names no subsystems; reactions are grouped by the subsystem or pathway that their identifiers have in BiGG, VMH, KEGG or MetaCyc, so a group may be only a fragment of its pathway.

1. Propanoyl-CoA: succinate CoA-transferase, EC 2.8.3.-
   Succinate + Propionyl-CoA <-> Succinyl-CoA + Propionate  (cytosol)
   Genes: PSHAa2002